LGI3: pathway-derived functional interactions
Reactome functional interaction network. Organism: Homo sapiens.

- LGI3 is functionally linked, without direction, to [same complex, shared input] ADAM22, ADAM23, STX1A, STX1B.